CPM: pathway-derived functional interactions
Reactome functional interaction network. Organism: Homo sapiens.

- CPM is acted on by [catalysis] GPLD1.